Participants:
- (15S)-hydroperoxy-(5Z,8Z,11Z,13E,17Z)-eicosapentaenoate [(5Z,8Z,11Z,13E,15S,17Z)-15-hydroperoxy-5,8,11,13,17-eicosapentaenoate(1−)]: CHEBI:194369; formula C20H29O4, charge -1; SMILES CC/C=C\C[C@@H](/C=C/C=C\C/C=C\C/C=C\CCCC(=O)[O-])OO
- 14-oxo-15-hydroxy-(5Z,8Z,11Z,17Z)-eicosatetraenoate [14-keto-15-hydroxy-(5Z,8Z,11Z,17Z)-icosatetraenoate(1−)]: CHEBI:194370; formula C20H29O4, charge -1; SMILES CC/C=C\CC(O)C(=O)C/C=C\C/C=C\C/C=C\CCCC(=O)[O-]
Reaction SMILES (left to right): CC/C=C\C[C@@H](/C=C/C=C\C/C=C\C/C=C\CCCC(=O)[O-])OO>>CC/C=C\CC(O)C(=O)C/C=C\C/C=C\C/C=C\CCCC(=O)[O-]
Status: approved, chemically balanced.

Enzymes curated in Swiss-Prot (1 proteins, 1 organisms):
- Ectocarpus siliculosus (Brown alga) (Conferva siliculosa): HPB, Hydroperoxide bicyclase CYP5164A3, mitochondrial (D8LQS7; physiological direction left-to-right; experimental; PMID:35835431)

Literature: PMID:35835431

These participants make up RHEA:75623: (15S)-hydroperoxy-(5Z,8Z,11Z,13E,17Z)-eicosapentaenoate = 14-oxo-15-hydroxy-(5Z,8Z,11Z,17Z)-eicosatetraenoate
